Cellular functions and mechanisms of rapamycin
Rapamycin: A Bacteria-Derived Immunosuppressant That Has Anti-atherosclerotic Effects and Its Clinical Application. Yandong Liu, et al. Front Pharmacol. 2018;9:1520. PMC6330346, F1

The cellular functions and mechanisms of rapamycin. (A) The chemical structure of rapamycin obtained from PubChem database. (B) Rapamycin-induced cellular functional changes and mechanisms. Upon reaction with stimulators, such as growth factors, insulin, or adequate nutrients, the PI3K-AKT pathway is driven, followed by the activation of mTORC1. Then, S6K1-S6 and 4EBP-1 pathways, two direct targets of mTORC1, are phosphorylated by activated mTORC1, thereby promoting RNA and protein synthesis. Rapamycin can inhibit the kinase activity of mTORC1, thereby inhibiting synthesis. On the other hand, rapamycin can retard cell-cycle progression at the G1/S transition. mTOR, mammalian target of rapamycin; GβL, G-protein β-subunit like protein; mTORC1, mTOR complex 1; S6K1-S6, ribosomal protein S6 kinase 1-ribosomal protein S6; 4EBP-1, eukaryotic initiation factor 4E–binding protein 1; Atg1, autophagy-related genes; FKBP12, FK-binding-protein-12.
